E3 ubiquitin ligase: UFO1 (SCF ubiquitin ligase complex subunit UFO1)
Species: Saccharomyces cerevisiae
Database: UbiBrowser, known E3 ligase substrates
Description: E3 family: Other

Substrates (3):
- RAD30 (DNA-directed DNA polymerase eta): PMID 22199232
- UFO1 (SCF ubiquitin ligase complex subunit UFO1): PMID 22199232
- HO (Hop): PMID 22199232
